Slc2a10 (MGI:MGI:2156687)
Organism: Mus musculus
Type: Gene Ontology causal activity model

Annotated activities:
- Slc2a10 has D-glucose transmembrane transporter activity [PMID 11592815]
- Slc2a10 acts causally upstream of or within D-glucose transmembrane transport [PMID 11592815]
Other statements:
- Slc2a10 (located in plasma membrane) [PMID 11592815]